Reaction: ATP + CDP <-> ADP + CTP (SABIO-RK)

Acanthamoeba polyphaga mimivirus: nucleoside-diphosphate kinase (EC 2.7.4.6), NDK (Q5UQL3). Source: The nucleoside diphosphate kinase from mimivirus: a peculiar affinity for deoxypyrimidine nucleotides (PMID 16957983).
  CTP + ADP => ATP + CDP; cofactor Mg2+; rate law Michaelis-Menten; recombinant; pH 7.5; concentration(ADP) 1.5e-05 M, Vmax 4.167e-07 M s^-1, Km(CTP) 4e-05 M, concentration(Mg2+) 0.005 M, concentration(CTP) 0 to 0.0005 M, concentration(unknown compound) 0.00065 mg/ml
  ATP + CDP => CTP + ADP; cofactor Mg2+; rate law Michaelis-Menten; recombinant; pH 7.5; concentration(unknown compound) 0.00065 mg/ml, concentration(ATP) 0.001 M, Km(CDP) 5e-05 M, concentration(CDP) 0 to 0.0002 M, concentration(Mg2+) 0.005 M, Vmax 1.167e-06 M s^-1
Homo sapiens: nucleoside-diphosphate kinase (EC 2.7.4.6).
  CDP + ATP => CTP + ADP; pH 7.5, 37 °C; Km(CDP) 0.0007 ± 7e-05 M, Vmax 0.00105 ± 7.5e-05 mol s^-1 g^-1, Vmax/Km(CDP) 1.5 l g^-1 s^-1, concentration(ATP) 0.005 M
Rattus norvegicus: nucleoside-diphosphate kinase (EC 2.7.4.6), Nme2 (P19804). Source: Membrane-associated nucleoside diphosphate kinase from rat liver. Purification, characterization, and comparison with cytosolic enzyme (PMID 2832402).
  CDP + ATP => ADP + CTP; tissue liver; pH 7.4, 37 °C; Km(CDP) 0.00069 M, concentration(ATP) 0.001 M
Rattus norvegicus: nucleoside-diphosphate kinase (EC 2.7.4.6), Nme1 (Q05982). Source: Membrane-associated nucleoside diphosphate kinase from rat liver. Purification, characterization, and comparison with cytosolic enzyme (PMID 2832402).
  ATP + CDP => CTP + ADP; tissue liver; pH 7.4, 37 °C; concentration(ATP) 0.001 M, Km(CDP) 0.00054 M
Saccharomyces cerevisiae: nucleoside-diphosphate kinase (EC 2.7.4.6), YNK1 (P36010). Source: Saccharomyces cerevisiae nucleoside-diphosphate kinase: purification, characterization, and substrate specificity (PMID 1659321).
  CDP + ATP => CTP + ADP; rate law Michaelis-Menten; pH 7.8, 37 °C; concentration(ATP) 0.002 to 0.005 M, Vmax 7.333e-11 mol/s, concentration(unknown compound) 5e-08 mg/ml, Km(CDP) 0.00026 M, concentration(CDP) 0.0001 to 0.0005 M, Vmax/Km(CDP) 7.05 s^-1
Saccharomyces cerevisiae: nucleoside-diphosphate kinase (EC 2.7.4.6), YNK1 (P36010). Source: The nucleoside diphosphate kinase from mimivirus: a peculiar affinity for deoxypyrimidine nucleotides (PMID 16957983).
  ADP + CTP => ATP + CDP; cofactor Mg2+; rate law Michaelis-Menten; pH 7.5; concentration(unknown compound) 0.00065 mg/ml, concentration(CTP) 0 to 0.0005 M, Km(CTP) 0.0001 M, concentration(ADP) 1.5e-05 M, concentration(Mg2+) 0.005 M, Vmax 1.383e-06 M s^-1
  CDP + ATP => ADP + CTP; cofactor Mg2+; rate law Michaelis-Menten; pH 7.5; Km(CDP) 0.0003 M, Vmax 3.667e-06 M s^-1, concentration(unknown compound) 0.00065 mg/ml, concentration(Mg2+) 0.005 M, concentration(ATP) 0.001 M